Schematics of native and transplanted two-component signaling pathways
Transplantation of prokaryotic two-component signaling pathways into mammalian cells. Jonathan Hansen, et al. Proc Natl Acad Sci U S A. 2014 Nov 4;111(44):15705-15710. PMC4226098, F1

Schematics of native and transplanted two-component signaling pathways. (A) The native pathway consists of a receptor histidine kinase protein, which senses and propagates the signal to a cognate response regulator that regulates gene expression. (B) The envisioned adaptation to the mammalian host. Subscript “hum” indicates human-optimized codon sequence. DNAB, DNA binding. Pconst, constitutive mammalian promoter. P, phosphate; Pmin, minimal mammalian promoter; VP16, VP16 transactivator domain.
